DOK3 (Homo sapiens): relations recorded in Comparative Toxicogenomics Database
Pathway Commons computed the links between genes from records about chemicals. Many just mean that two genes share a chemical or a treatment in the cited papers.

DOK3 has its expression controlled by TGFB1 [PMID 30165855].
DOK3 has its state changed by ABCC1 [PMID 12018890, 23052202, 26598702]; AQP9 [PMID 15336539, 16968895, 19100828, 23563754, 25953102, 26598702]; CSF3 [PMID 22940758, 26598702]; SLC2A1 [PMID 17064664, 26598702].
DOK3 is affected by 17beta-estradiol [PMID 30165855, 31614463]; 2,3,7,8-tetrachlorodibenzodioxine [PMID 30096437]; Arsenic Trioxide [PMID 26598702]; BKM120 [PMID 36139627]; CGP 52608 [PMID 28238834]; S-(1,2-dichlorovinyl)-L-cysteine [PMID 35811015]; all-trans-retinoic acid [PMID 33167477]; aristolochic acid A [PMID 33212167]; bis(2-ethylhexyl) phthalate [PMID 31163220]; cisplatin [PMID 27392435]; crotonaldehyde [PMID 20471460]; ethylparaben [PMID 37690743]; lipopolysaccharide [PMID 35811015]; nickel atom [PMID 24768652, 25583101]; ozone [PMID 35430440]; rotenone [PMID 29955902]; sodium arsenite [PMID 34032870, 37682722]; sotorasib [PMID 36139627]; testosterone [PMID 33359661]; trametinib [PMID 36139627]; valproic acid [PMID 23179753, 25979313].
DOK3 is in a complex with RORA.